Caption: Astaxanthin biosynthetic pathway in X. dendrorhous. Initially, a molecule of dimethylallyl pyrophosphate (DMAPP) and three molecules of isopentenyl pyrophosphate (IPP) are combined to obtain geranylgeranyl pyrophosphate (GGPP) by means of the GGPP synthase. Secondly, two molecules of GGPP are coupled by the phytoene synthase (crtYB gene) to reach phytoene. The phytoene desaturase(crtI gene) introduces four double bonds in the molecule of phytoene to to obtain lycopene. Then, the lycopene cyclase (crtYB gene) converts one of the ψ acyclic ends of lycopene as β-ring to form γ-carotene, and subsequently the other to form β-carotene. Xanthophylls bioconversion in X. dendrorhous from β-carotene and γ-carotene includes the addition of two 4-keto groups in the molecule of β-carotene by the ketolase (K, discontinuous line) activity, and the inclusion of two 3-hydroxy groups by the hydroxylase (H, continuous dotted line) activity. Both K and H activities are presented in a single enzyme (astaxanthin synthetase; CrtS) encoded by a single gene (crtS). The cytochrome P450 reductase encoded by the crtR gene is a CrtS helper protein, providing with electrons for substrate oxygenation. The existence of a monocyclic pathway to DCD was also proposed []. Main carotenoids detected in X. dendrorhous broths are shown inside a rectangle in concordance with their natural colours. This figure has been based on Rodríguez-Sáiz and co-workers [].
Paper: Biosynthesis of Astaxanthin as a Main Carotenoid in the Heterobasidiomycetous Yeast Xanthophyllomyces dendrorhous. Jose L. Barredo, et al. J Fungi (Basel). 2017 Sep;3(3):44. PMC5715937, Figure 1
Pathway figure: Astaxanthin biosynthetic pathway in X
